Pathway figure: Inflammatory stimuli can induce the JAK/STAT and SMAD signaling pathways
Paper: Iron, the Essential Micronutrient: A Comprehensive Review of Regulatory Pathways of Iron Metabolism. Adrienn Horváth, et al. Nutrients. 2026 Jan;18(1). PMC12787992, F2
Automatic matches of the figure's words to Homo sapiens gene names (unchecked): JAK1, JAK2, SMAD1, SMAD5, STAT3, HAMP

Caption: Inflammatory stimuli can induce the JAK/STAT and SMAD signaling pathways. (A) Inflammatory cytokines, such as IL-6 and IL-22, induce hepcidin synthesis via the JAK/STAT3 pathway. Interleukins attach to the gp130 protein receptor complex. This induces the phosphorylation of the transcription factor STAT3. JAK1/2 tyrosine kinase plays a crucial role in this process. (B) Another inflammatory pathway may be activated by the activin B. It can also induce synthesis through the SMAD pathway. This interaction induces the phosphorylation of SMADs, which are activated by receptors. The phosphorylated SMAD1/5/8 complex subsequently binds to SMAD4 and translocates to the nucleus, where it regulates HAMP transcription
